Phosphatidylinositol phosphate biosynthesis in Mycobacterium tuberculosis (strain ATCC 25618 / H37Rv)

Class: Phospholipid metabolism

Member: Phosphatidylinositol phosphate synthase, gene pgsA1 (Rv2612c), UniProt P9WPG7, EC 2.7.8.-
  a CDP-1,2-diacyl-sn-glycerol + 1D-myo-inositol 3-phosphate = a 1,2-diacyl-sn-glycero-3-phospho-(1D-myo-inositol-3-phosphate) + CMP + H(+) [RHEA:60504] PMID:26510127, PMID:31098408
  1,2-di-(9Z-octadecenoyl)-sn-glycero-3-cytidine-5'-diphosphate + 1D-myo-inositol 3-phosphate = 1,2-di-(9Z-octadecenoyl)-sn-glycero-3-phospho-(1D-myo-inositol-3-phosphate) + CMP + H(+) [RHEA:61216] PMID:26510127, PMID:31098408
  Cofactors: Mg(2+)
  Location: Cell membrane; Multi-pass membrane protein
  Evidence for the pathway: experimental (PMID:26510127, PMID:31098408)
